Organism: Pseudomonas aeruginosa (strain LESB58)

Sub-pathway: beta-alanine from L-aspartate
Step 1 of 1: Aspartate 1-decarboxylase, gene panD (PLES_51161), UniProt B7V1E3, EC 4.1.1.11
  L-aspartate + H(+) = beta-alanine + CO2 [RHEA:19497]
  Cofactors: pyruvate
  Location: Cytoplasm
  Function: Catalyzes the pyruvoyl-dependent decarboxylation of aspartate to produce beta-alanine.
  Evidence for the pathway: by sequence model

Sub-pathway: (R)-pantothenate from (R)-pantoate and beta-alanine
Step 1 of 1: Pantothenate synthetase, gene panC (PLES_51151), UniProt B7V1E2, EC 6.3.2.1
  (R)-pantoate + beta-alanine + ATP = (R)-pantothenate + AMP + diphosphate + H(+) [RHEA:10912]
  Location: Cytoplasm
  Evidence for the pathway: by sequence model

Pathway: (R)-pantothenate biosynthesis (cofactor biosynthesis) in Pseudomonas aeruginosa (strain LESB58).
